Pathway figure: A-syn oligomers play a central role in the multi-factorial causes of Parkinson’s disease
Paper: Alpha-synuclein oligomers: a new hope. Nora Bengoa-Vergniory, et al. Acta Neuropathol. 2017;134(6):819-838. PMC5663814, F1

Caption: A-syn oligomers play a central role in the multi-factorial causes of Parkinson’s disease. A-syn oligomers, as well as other a-syn variants, actively participate in disrupting mitochondrial function, autophagy and lysosomal degradation, membrane homeostasis, ER function and synapses, and can induce inflammation. Mitochondrial defects/fragmentation have been observed after insult with a-syn oligomers. A-syn oligomers can also cause calcium accumulation and complex dysfunction inside the mitochondria. ER stress and dysfunction a-syn oligomers associate with ER membranes and cause ER stress. Proteasomal dysfunction while the proteasome normally degrades proteins, a-syn oligomers can cause proteasomal dysfunction, which in turn results in the accumulation of a-syn oligomers. Inflammatory response microglial cells respond to a-syn oligomers and produce neuro-inflammatory signals. Membrane damage oligomers can interact with the plasma membrane stabilizing previous damage and allowing the flow of calcium, which cause cellular distress. Autophagic/lysosomal block blocking the lysosomal and autophagic pathway results in oligomeric accumulation of a-syn and its detrimental effects. Synaptic dysfunction oligomers can bind to synaptobrevin, preventing SNARE complex formation and disrupting synaptic recycling of vesicles. They can also impair the interaction between kinsesin and microtubules, impairing vesicular transport, and finally, a dopaminergic catabolite has been shown to promote oligomerization of a-syn, leading to dopamine leak at the synapse
